Mestranol
Danio rerio, Comparative Toxicogenomics Database, MeSH D008656

Interactions in context:
- Mestranol inhibits the reaction [[6-fluorotestosterone co-treated with Norgestrel] binds to and results in increased activity of AR protein] (PMID 33049310)
- Mestranol binds to and results in increased activity of ESR1 protein (PMID 33049310)
- Mestranol binds to and results in increased activity of ESR2A protein (PMID 33049310)
- Mestranol binds to and results in increased activity of ESR2B protein (PMID 33049310)

Effects on cell and tissue processes:
- [Cadmium affects metabolic process] which results in increased abundance of Mestranol, in Intestines (PMID 39288879)
- [[Cadmium co-treated with [Polypropylenes results in increased abundance of Microplastics]] affects metabolic process] which results in increased abundance of Mestranol, in Intestines (PMID 39288879)
